Candidate Homo sapiens genes, from OCR of the figure and alias matching: MTNR1B, POR, LATS1, ACAN, COL2A1

Caption: Schematic of melatonin's protective effect on NP cells in the presence of TNF-α. Melatonin upregulates YAP protein levels via activating MTNR1B, which subsequently recruits Gαi2 protein. YAP upregulated by Gαi2 activation results in anabolic enhancement of NP cells (left). Meanwhile, melatonin-mediated YAP upregulation increases the expression of IκBα and suppresses the TNF-α-induced activation of NF-κB pathway (right), which thereby inhibiting the catabolism of NP cells.
Paper: Melatonin reverses tumor necrosis factor-alpha-induced metabolic disturbance of human nucleus pulposus cells via MTNR1B/Gαi2/YAP signaling. Xianjian Qiu, et al. Int J Biol Sci. 2022;18(5):2202-2219. PMC8935230, F8
Pathway figure: Melatonin reverses tumor necrosis factor-alpha-induced metabolic disturbance of human nucleus pulposus cells via MTNR1B/GAi2/YAP signaling
